Candidate Homo sapiens genes, from OCR of the figure and alias matching: TLR4, MT-CO2, IL6

Caption: Schematic representation of the proposed mechanism of schaftoside anti-inflammation effects through the NF-κB signaling pathway in LPS-induced inflammation on RAW 264.7 cell lines
Paper: Schaftoside contributed to anti-inflammatory activity of Clinacanthus nutans extract in lipopolysaccharide-induced RAW 264.7 cells. Saruda Thongyim, et al. Front Pharmacol. 2025;16(NA). PMC12186155, F1
Pathway figure: Proposed mechanism of schaftoside anti-inflammation effects through the NFKB signaling pathway in LPS-induced inflammation on RAW 264
